Protein histidine
KEGG compound C00615
Also called: Protein L-histidine; [Protein]-L-histidine

## Properties
- Formula: C7H8N4O2R2

## Reactions
- Sucrose + Protein N(pi)-phospho-L-histidine <=> Sucrose 6-phosphate + Protein histidine (R00811, EC 2.7.1.211)
- 2,3-Bisphospho-D-glycerate + Protein histidine <=> 3-Phospho-D-glycerate + Protein N(tau)-phospho-L-histidine (R01516, EC 5.4.2.11)
- ATP + Protein histidine <=> ADP + Protein N(pi)-phospho-L-histidine (R02625, EC 2.7.13.1)
- ATP + Protein histidine <=> ADP + Protein N(tau)-phospho-L-histidine (R02626, EC 2.7.13.2)
- S-Adenosyl-L-methionine + Protein histidine <=> S-Adenosyl-L-homocysteine + Protein N(tau)-methyl-L-histidine (R02627, EC 2.1.1.85)
- Phosphoenolpyruvate + Protein histidine <=> Pyruvate + Protein N(pi)-phospho-L-histidine (R02628, EC 2.7.3.9)
- Protein N(pi)-phospho-L-histidine + D-Mannose <=> Protein histidine + D-Mannose 6-phosphate (R02630, EC 2.7.1.191)
- Protein N(pi)-phospho-L-histidine + D-Glucosamine <=> Protein histidine + D-Glucosamine 6-phosphate (R02631, EC 2.7.1.-)
- Protein N(pi)-phospho-L-histidine + Mannitol <=> Protein histidine + D-Mannitol 1-phosphate (R02704, EC 2.7.1.197)
- Protein N(pi)-phospho-L-histidine + D-Glucose <=> Protein histidine + alpha-D-Glucose 6-phosphate (R02738, EC 2.7.1.199)
- alpha,alpha-Trehalose + Protein N(pi)-phospho-L-histidine <=> alpha,alpha'-Trehalose 6-phosphate + Protein histidine (R02780, EC 2.7.1.201)
- Protein N(pi)-phospho-L-histidine + Sugar <=> Protein histidine + Sugar phosphate (R03076)
- Protein N(pi)-phospho-L-histidine + D-Fructose <=> Protein histidine + D-Fructose 1-phosphate (R03232, EC 2.7.1.202)
- Protein N(pi)-phospho-L-histidine + L-Sorbose <=> Protein histidine + Sorbose 1-phosphate (R04076, EC 2.7.1.206)
- Protein N(pi)-phospho-L-histidine + Maltose <=> Protein histidine + Maltose 6'-phosphate (R04111, EC 2.7.1.208)
- Protein N(pi)-phospho-L-histidine + Lactose <=> Protein histidine + Lactose 6'-phosphate (R04393, EC 2.7.1.207)
- Protein N(pi)-phospho-L-histidine + Salicin <=> Protein histidine + Salicin 6-phosphate (R04394, EC 2.7.1.-)
- Protein N(pi)-phospho-L-histidine + Arbutin <=> Protein histidine + Arbutin 6-phosphate (R05132, EC 2.7.1.-)
- Protein N(pi)-phospho-L-histidine + N-Acetyl-D-glucosamine <=> Protein histidine + N-Acetyl-D-glucosamine 6-phosphate (R05199, EC 2.7.1.193)
- Galactitol + Protein N(pi)-phospho-L-histidine <=> Galactitol 1-phosphate + Protein histidine (R05570, EC 2.7.1.200)
- Protein N(pi)-phospho-L-histidine + D-Sorbitol <=> Protein histidine + Sorbitol 6-phosphate (R05820, EC 2.7.1.198)
- Trehalose + Protein N(pi)-phospho-L-histidine <=> Trehalose 6-phosphate + Protein histidine (R06229, EC 2.7.1.201)
- Protein N(pi)-phospho-L-histidine + Maltose <=> Protein histidine + Maltose 6'-phosphate (R06236, EC 2.7.1.208)
- Protein N(pi)-phospho-L-histidine + Lactose <=> Protein histidine + Lactose 6'-phosphate (R06237, EC 2.7.1.207)
- Protein N(pi)-phospho-L-histidine + Ascorbate <=> Protein histidine + L-Ascorbate 6-phosphate (R07671, EC 2.7.1.194)
- N-Acetyl-D-galactosamine + Protein N(pi)-phospho-L-histidine <=> N-Acetyl-D-galactosamine 6-phosphate + Protein histidine (R08366, EC 2.7.1.-)
- D-Galactosamine + Protein N(pi)-phospho-L-histidine <=> D-Galactosamine 6-phosphate + Protein histidine (R08367, EC 2.7.1.-)
- N-Acetylmuramate + Protein N(pi)-phospho-L-histidine <=> N-Acetylmuramic acid 6-phosphate + Protein histidine (R08559, EC 2.7.1.192)
- 2-Amino-2-deoxy-D-gluconate + Protein N(pi)-phospho-L-histidine <=> D-Glucosaminate-6-phosphate + Protein histidine (R10407, EC 2.7.1.203)
- Protein N(pi)-phospho-L-histidine + 2-O-(alpha-D-Mannosyl)-D-glycerate <=> Protein histidine + 2-O-(6-Phospho-alpha-mannosyl)-D-glycerate (R11169, EC 2.7.1.195)
- Protein N(pi)-phospho-L-histidine + Chitobiose <=> Protein histidine + N,N'-Diacetylchitobiose 6'-phosphate (R11170, EC 2.7.1.196)
- Protein N(pi)-phospho-L-histidine + D-Galactose <=> Protein histidine + D-Galactose 6-phosphate (R11171, EC 2.7.1.204)
- Protein N(pi)-phospho-L-histidine + Cellobiose <=> Protein histidine + 6-Phospho-beta-D-glucosyl-(1,4)-D-glucose (R11172, EC 2.7.1.205)
- Protein N(pi)-phospho-L-histidine + H2O <=> Protein histidine + Orthophosphate (R11258, EC 3.9.1.3)
- Protein N(tau)-phospho-L-histidine + H2O <=> Protein histidine + Orthophosphate (R11259, EC 3.9.1.3)
- Protein histidine + 2-Oxoglutarate + Oxygen <=> [Protein]-(3S)-3-hydroxy-L-histidine + Succinate + CO2 (R13015, EC 1.14.11.79)

## Comment
- Generic compound in reaction hierarchy

## Cross-references
- PubChem: 3889
